Organism: Buchnera aphidicola subsp. Acyrthosiphon pisum (strain APS) (Acyrthosiphon pisum symbiotic bacterium)

Sub-pathway: heme O from protoheme
Step 1 of 1: Protoheme IX farnesyltransferase, gene cyoE (BU468), UniProt P57540, EC 2.5.1.141
  heme b + (2E,6E)-farnesyl diphosphate + H2O = Fe(II)-heme o + diphosphate [RHEA:28070]
  Location: Cell membrane; Multi-pass membrane protein
  Evidence for the pathway: by sequence model

Pathway: heme O biosynthesis (porphyrin-containing compound metabolism) in Buchnera aphidicola subsp. Acyrthosiphon pisum (strain APS) (Acyrthosiphon pisum symbiotic bacterium).
